Organism: Homo sapiens
Source: CellChatDB v2

Ligand -> receptor pairs (+ joins subunits):
1. RBP4 -> STRA6 (secreted signaling)

Ligand-side genes: RBP4 (Retinol-binding protein 4)
Receptor genes: STRA6 (Receptor for retinol uptake STRA6)

Signalling family: RBP4 signalling